Hyperglycemia-induced oxidative stress impairs nitric oxide signaling
Nitroxyl: A Novel Strategy to Circumvent Diabetes Associated Impairments in Nitric Oxide Signaling. Anida Velagic, et al. Front Pharmacol. 2020;11:727. PMC7248192, F2

Hyperglycemia-induced oxidative stress impairs nitric oxide signaling. Hyperglycemia induces oxidative stress via increased activity of nicotinamide adenine dinucleotide phosphate (NADPH) oxidase (Nox) enzymes including Nox2, resulting in superoxide (O2−) generation. In mitochondria, hyperglycemia increases reactive oxygen species (ROS) production including O2−, which stimulates thioredoxin-interacting protein (TXNIP) expression. TXNIP promotes activation of the NLRP3 inflammasome, which activates caspase-1, resulting in the maturation and secretion of the pro-inflammatory cytokines, interleukin-1β (IL-1β) and interleukin-18 (IL-18). O2− also causes strand breaks in DNA, leading to activation of poly (ADP-ribose) polymerase (PARP), which reduces activity of glyceraldehyde-3 phosphate dehydrogenase (GAPDH). Decreased GAPDH activity leads to overactivation of the hexosamine pathway, upregulation of protein kinase C (PKC), elevated glucose flux through the polyol pathway and increased formation of advanced glycation end-products (AGEs). This leads to activation of Nox and NF-κB signaling, resulting in increased expression of pro-inflammatory and pro-atherogenic mediators including vascular adhesion molecule-1 (VCAM-1), intracellular adhesion molecule-1 (ICAM-1), monocyte chemoattractant protein-1 (MCP-1), plasminogen activator inhibitor-1 (PAI-1) and interleukin-6 (IL-6). Upregulation of these pathways results in impaired flow-mediated vasodilation, reflecting both endothelial dysfunction and nitric oxide (NO•) resistance.

Candidate Homo sapiens genes, from OCR of the figure and alias matching: VCAM1, ICAM1, GAPDH, TXNIP, NLRP3, IL16
Candidate Mus musculus genes, from OCR of the figure and alias matching: Gapdh, Txnip, Nlrp3, Il16
